RPL36
Organism: Homo sapiens

Complexes listed under this subunit:
RPL35A, RPL7, RPL17, RPL13, RPL9, RPL4, RPL13A, RPL35, RPL27A, RPL5, RPL21, RPL28, RPL29, RPL34, EIF6, RPL26, RPL15, RPL27, RPL37A, RPL37, RPL7A, RPL23A, RPL23, RPL30, RPL31, RPL32, RPL11, RPL8, RPL38, RPL24, RPL36A, RPL19, RPL18A, RPL6, RPL18, Q6IPH7, RPL10L, RPL36 [PDB; PDB:7ow7]
PES1, SURF6, RSL1D1, RPL35A, RPL7, RPL17, RPL13, RPL4, RPL3, RPL13A, RPL35, RPL27A, RPL21, RPL28, RPL14, EIF6, RPL26, RPL15, RPL37, RPL7A, RPL23A, RPL23, RPL32, RPL18A, RPL6, RPL18, BOP1, RRS1, RPL7L1, FTSJ3, BRIX1, EBNA1BP2, NIFK, GTPBP4, PPAN, DDX18, RSL24D1, RRP15, NOP16, RPL36 [PDB; PDB:8fkq]
TRBP containing complex (DICER, RPL7A, EIF6, MOV10 and subunits of the 60S ribosomal particle): RPLP1, RPLP2, RPL35A, RPL7, RPL13, RPL12, RPL21, RPL28, RPL34, RPL14, EIF6, RPL15, RPL27, RPL37A, RPL7A, RPL30, RPL10A, RPL32, RPL11, RPL19, RPL18A, MOV10, RSL24D1, DICER1, RPL36 [CORUM, Compleat; PMID 17507929]
PES1, SURF6, RSL1D1, RPL35A, RPL7, RPL17, RPL13, RPL4, RPL3, RPL13A, RPL35, RPL27A, RPL21, RPL14, RRP1, EIF6, RPL26, RPL15, RPL37, RPL7A, RPL23A, RPL23, RPL32, RPL18A, RPL6, RPL18, BOP1, RRS1, RPL7L1, WDR74, FTSJ3, BRIX1, EBNA1BP2, GNL3, MAK16, NIFK, GTPBP4, RPF1, PPAN, DDX18, RSL24D1, RRP15, NOP16, RPL36 [PDB; PDB:8fkp]
PES1, SURF6, RSL1D1, NSA2, RPL35A, RPL7, RPL17, RPL13, RPL12, RPL9, RPL4, RPL3, RPL13A, RPL35, RPL27A, RPL21, RPL28, RPL14, EIF6, RPL26, RPL15, RPL37, RPL7A, RPL23A, RPL23, RPL32, RPL18A, RPL6, RPL18, BOP1, RRS1, RPL7L1, FTSJ3, BRIX1, EBNA1BP2, NIFK, GTPBP4, PPAN, DDX18, RSL24D1, MRTO4, RRP15, NOP16, RPL36 [PDB; PDB:8fks]
RPL35A, RPL7, RPL17, RPL13, RPL9, RPL22, RPL4, RPL3, RPL13A, RPL35, RPL27A, RPL5, RPL21, RPL28, RPL29, RPL34, RPL14, EIF6, RPL26, RPL15, RPL27, RPL37A, RPL37, RPL7A, RPL23A, RPL23, RPL30, RPL39, RPL31, RPL10A, RPL32, RPL11, RPL8, RPL38, RPL24, RPL36A, RPL19, RPL18A, RPL6, RPL18, ZNF622, NMD3, LSG1, PA2G4, RPL36 [PDB; PDB:6lsr]
ZNF593, NSA2, RPL35A, RPL7, RPL17, RPL13, RPL9, RPL22, RPL4, RPL3, RPL13A, RPL35, RPL27A, RPL5, RPL21, RPL28, RPL29, RPL34, RPL14, EIF6, RPL26, RPL15, RPL27, RPL37A, RPL37, RPL7A, RPL23A, RPL23, RPL30, RPL39, RPL31, RPL32, RPL11, RPL8, RPL38, RPL19, RPL18A, RPL6, RPL18, GNL2, LLPH, GTPBP4, RSL24D1, MRTO4, RPL36 [PDB; PDB:8ie3]
ZNF593, RPL35A, RPL7, RPL17, RPL13, RPL9, RPL22, RPL4, RPL3, RPL13A, RPL35, RPL27A, RPL5, RPL21, RPL28, RPL29, RPL34, RPL14, EIF6, RPL26, RPL15, RPL27, RPL37A, RPL37, RPL7A, RPL23A, RPL23, RPL30, RPL39, RPL31, RPL32, RPL11, RPL8, RPL38, RPL36A, RPL19, RPL18A, RPL6, RPL18, GNL2, TMA16, LLPH, GTPBP4, RSL24D1, RPL36 [PDB; PDB:6lss]
ZNF593, RPL35A, RPL7, RPL17, RPL13, RPL10, RPL9, RPL22, RPL4, RPL3, RPL13A, RPL35, RPL27A, RPL5, RPL21, RPL28, RPL29, RPL34, RPL14, EIF6, RPL26, RPL15, RPL27, RPL37A, RPL37, RPL7A, RPL23A, RPL23, RPL30, RPL39, RPL31, RPL32, RPL11, RPL8, RPL38, RPL36A, RPL19, RPL18A, RPL6, RPL18, LLPH, GTPBP4, RSL24D1, MRTO4, RPL36 [PDB; PDB:8flf]
J3KQN4, RPL35A, RPL7, RPL17, RPL13, RPL10, RPL9, RPL22, RPL4, RPL3, RPL13A, RPL35, RPL27A, RPL5, RPL21, RPL28, RPL29, RPL34, RPL14, SEC61G, SEC61B, RPL26, RPL15, RPL27, RPL37A, SEC61A1, RPL37, RPL7A, RPL23A, RPL30, RPL39, RPL32, RPL11, RPL8, RPL41, RPL38, RPL24, RPL19, RPL18A, RPL6, RPL18, NCLN, CCDC47, TMEM147, TMCO1, RPL36 [PDB; PDB:6w6l]
PES1, RSL1D1, NSA2, RPL35A, RPL7, RPL17, RPL13, RPL12, RPL9, RPL4, RPL3, RPL13A, RPL35, NOP2, RPL27A, RPL21, RPL28, RPL14, EIF6, RPL26, RPL15, RPL37, RPL7A, RPL23A, RPL23, RPL10A, RPL32, RPL18A, RPL6, RPL18, BOP1, RRS1, RPL7L1, FTSJ3, DDX54, BRIX1, EBNA1BP2, LLPH, GNL3, NIFK, GTPBP4, DDX18, RSL24D1, MRTO4, NIP7, NOP16, RPL36 [PDB; PDB:8fku]
ZNF593, NSA2, RPL35A, RPL7, RPL17, RPL13, RPL12, RPL9, RPL22, RPL4, RPL3, RPL13A, RPL35, RPL27A, RPL5, RPL21, RPL28, RPL29, RPL34, RPL14, EIF6, RPL26, RPL15, RPL27, RPL37A, RPL37, RPL7A, RPL23A, RPL23, RPL30, RPL39, RPL31, RPL32, RPL11, RPL8, RPL38, RPL36A, RPL19, RPL18A, RPL6, RPL18, GNL2, LLPH, GTPBP4, RSL24D1, MRTO4, RPL36 [PDB; PDB:8fl9]
ZNF593, RPL35A, RPL7, RPL17, RPL13, RPL9, RPL22, RPL4, RPL3, RPL13A, RPL35, RPL27A, RPL5, RPL21, RPL28, RPL29, RPL34, RPL14, EIF6, RPL26, RPL15, RPL27, RPL37A, RPL37, RPL7A, RPL23A, RPL23, RPL30, RPL39, RPL31, RPL10A, RPL32, RPL11, RPL8, RPL38, RPL36A, RPL19, RPL18A, RPL6, RPL18, GNL2, NMD3, TMA16, LLPH, GTPBP4, RSL24D1, RPL36 [PDB; PDB:6lu8]
NSA2, RPL35A, RPL7, RPL17, RPL13, RPL12, RPL9, RPL22, RPL4, RPL3, RPL13A, RPL35, RPL27A, RPL5, RPL21, RPL28, RPL34, RPL14, EIF6, RPL26, RPL15, RPL27, RPL37A, RPL37, RPL7A, RPL23A, RPL23, RPL30, RPL39, RPL31, RPL32, RPL11, RPL8, RPL38, RPL19, RPL18A, RPL6, RPL18, GNL2, RRS1, LLPH, GNL3, GTPBP4, RPF2, NLE1, RSL24D1, MRTO4, RPL36 [PDB; PDB:9qiw]
PES1, SURF6, RSL1D1, NSA2, RPL35A, RPL7, RPL17, RPL13, RPL12, RPL9, RPL4, RPL3, RPL13A, RPL35, RPL27A, RPL21, RPL14, RRP1, EIF6, RPL26, RPL15, RPL37, RPL7A, RPL23A, RPL23, RPL32, RPL18A, RPL6, RPL18, BOP1, RRS1, RPL7L1, WDR74, FTSJ3, BRIX1, EBNA1BP2, GNL3, MAK16, NIFK, GTPBP4, RPF1, PPAN, DDX18, RSL24D1, MRTO4, RRP15, NOP16, RPL36 [PDB; PDB:8fkr]
PES1, RSL1D1, NSA2, RPL35A, RPL7, RPL17, RPL13, RPL12, RPL9, RPL22, RPL4, RPL3, RPL13A, RPL35, RPL27A, RPL21, RPL28, RPL34, RPL14, EIF6, RPL26, RPL15, RPL27, RPL37A, RPL37, RPL7A, RPL23A, RPL23, RPL30, RPL39, RPL31, RPL32, RPL8, RPL38, RPL19, RPL18A, RPL6, RPL18, GNL2, RPL7L1, LLPH, GNL3, NIFK, GTPBP4, NOP53, RSL24D1, MRTO4, RPL36 [PDB; PDB:8fkz]
ZNF593, RPL35A, RPL7, RPL17, RPL13, RPL12, RPL9, RPL22, RPL4, RPL3, RPL13A, RPL35, RPL27A, RPL5, RPL21, RPL28, RPL29, RPL34, RPL14, EIF6, RPL26, RPL15, RPL27, RPL37A, RPL37, RPL7A, RPL23A, RPL23, RPL30, RPL39, RPL31, RPL32, RPL11, RPL8, RPL38, RPL36A, RPL19, RPL18A, RPL6, RPL18, TMA16, LLPH, GTPBP4, RSL24D1, MRTO4, C19orf53, RPL36 [PDB; PDB:8flc]
ZNF593, NSA2, RPL35A, RPL7, RPL17, RPL13, RPL12, RPL9, RPL22, RPL4, RPL3, RPL13A, RPL35, RPL27A, RPL5, RPL21, RPL28, RPL34, RPL14, EIF6, RPL26, RPL15, RPL27, RPL37A, RPL37, RPL7A, RPL23A, RPL23, RPL30, RPL39, RPL31, RPL32, RPL11, RPL8, RPL38, RPL19, RPL18A, RPL6, RPL18, GNL2, RRS1, LLPH, GNL3, GTPBP4, RPF2, NLE1, RSL24D1, MRTO4, RPL36 [PDB; PDB:8rl2]
ZNF593, RPL35A, RPL7, RPL17, RPL13, RPL12, RPL9, RPL22, RPL4, RPL3, RPL13A, RPL35, RPL27A, RPL5, RPL21, RPL28, RPL29, RPL34, RPL14, EIF6, RPL26, RPL15, RPL27, RPL37A, RPL37, RPL7A, RPL23A, RPL23, RPL30, RPL39, RPL31, RPL32, RPL11, RPL8, RPL38, RPL36A, RPL19, RPL18A, RPL6, RPL18, GNL2, TMA16, LLPH, GTPBP4, RSL24D1, MRTO4, C19orf53, RPL36 [PDB; PDB:8idt]
ZNF593, NSA2, RPL35A, RPL7, RPL17, RPL13, RPL12, RPL9, RPL22, RPL4, RPL3, RPL13A, RPL35, RPL27A, RPL5, RPL21, RPL28, RPL29, RPL34, RPL14, EIF6, RPL26, RPL15, RPL27, RPL37A, RPL37, RPL7A, RPL23A, RPL23, RPL30, RPL39, RPL31, RPL32, RPL11, RPL8, RPL38, RPL19, RPL18A, RPL6, RPL18, GNL2, LLPH, GNL3, GTPBP4, CCDC86, NLE1, RSL24D1, MRTO4, RPL36 [PDB; PDB:8ipd]
ZNF593, PES1, RPL35A, RPL7, RPL17, RPL13, RPL10, RPL9, RPL22, RPL4, RPL3, RPL13A, RPL35, RPL27A, RPL5, RPL21, RPL28, RPL29, RPL34, RPL14, EIF6, RPL26, RPL15, RPL27, RPL37A, RPL37, RPL7A, RPL23A, RPL23, RPL30, RPL39, RPL31, RPL32, RPL11, RPL8, RPL38, RPL36A, RPL19, RPL18A, RPL6, RPL18, RPL7L1, LLPH, NIFK, GTPBP4, NOP53, RSL24D1, MRTO4, RPL36 [PDB; PDB:8fle]
NSA2, RPL35A, RPL7, RPL17, RPL13, RPL12, RPL9, RPL22, RPL4, RPL3, RPL13A, RPL35, RPL27A, RPL5, RPL21, RPL28, RPL34, RPL14, EIF6, RPL26, RPL15, RPL27, RPL37A, RPL37, RPL7A, RPL23A, RPL23, RPL30, RPL39, RPL31, RPL32, RPL11, RPL8, RPL38, RPL19, RPL18A, RPL6, RPL18, GNL2, RRS1, FTSJ3, LLPH, GNL3, GTPBP4, CCDC86, RPF2, NLE1, RSL24D1, MRTO4, RPL36 [PDB; PDB:8ir1]
PES1, RSL1D1, NSA2, RPL35A, RPL7, RPL17, RPL13, RPL12, RPL9, RPL4, RPL3, RPL13A, RPL35, NOP2, RPL27A, RPL21, RPL14, RRP1, EIF6, RPL26, RPL15, RPL37, RPL7A, RPL23A, RPL23, RPL10A, RPL32, RPL18A, RPL6, RPL18, BOP1, RRS1, RPL7L1, WDR74, FTSJ3, DDX54, BRIX1, EBNA1BP2, LLPH, GNL3, MAK16, NIFK, GTPBP4, RPF1, DDX18, RSL24D1, MRTO4, NIP7, NOP16, RPL36 [PDB; PDB:8fkt]
ZNF593, NSA2, RPL35A, RPL7, RPL17, RPL13, RPL12, RPL9, RPL22, RPL4, RPL3, RPL13A, RPL35, RPL27A, RPL5, RPL21, RPL28, RPL29, RPL34, RPL14, EIF6, RPL26, RPL15, RPL27, RPL37A, RPL37, RPL7A, RPL23A, RPL23, RPL30, RPL39, RPL31, RPL32, RPL11, RPL8, RPL38, RPL19, RPL18A, RPL6, RPL18, GNL2, LLPH, GNL3, GTPBP4, CCDC86, SDAD1, NLE1, RSL24D1, MRTO4, RPL36 [PDB; PDB:8ink]
ZNF593, PES1, RSL1D1, RPL35A, RPL7, RPL17, RPL13, RPL10, RPL9, RPL22, RPL4, RPL3, RPL13A, RPL35, RPL27A, RPL5, RPL21, RPL28, RPL29, RPL34, RPL14, EIF6, RPL26, RPL15, RPL27, RPL37A, RPL37, RPL7A, RPL23A, RPL23, RPL30, RPL39, RPL31, RPL32, RPL11, RPL8, RPL38, RPL36A, RPL19, RPL18A, RPL6, RPL18, RPL7L1, LLPH, NIFK, GTPBP4, NOP53, RSL24D1, MRTO4, RPL36 [PDB; PDB:8fld]
ZNF593, PES1, NSA2, RPL35A, RPL7, RPL17, RPL13, RPL12, RPL9, RPL22, RPL4, RPL3, RPL13A, RPL35, RPL27A, RPL5, RPL21, RPL28, RPL29, RPL34, RPL14, EIF6, RPL26, RPL15, RPL27, RPL37A, RPL37, RPL7A, RPL23A, RPL23, RPL30, RPL39, RPL31, RPL32, RPL11, RPL8, RPL38, RPL36A, RPL19, RPL18A, RPL6, RPL18, GNL2, RPL7L1, LLPH, NIFK, GTPBP4, NOP53, RSL24D1, MRTO4, RPL36 [PDB; PDB:8fl7]
PES1, RSL1D1, NSA2, RPL35A, RPL7, RPL17, RPL13, RPL12, RPL9, RPL4, RPL3, RPL13A, RPL35, NOP2, RPL27A, RPL21, RPL28, RPL14, EIF6, RPL26, RPL15, RPL37, RPL7A, RPL23A, RPL23, RPL31, RPL10A, RPL32, RPL18A, RPL6, RPL18, BOP1, RRS1, RPL7L1, FTSJ3, DDX54, BRIX1, NOC3L, EBNA1BP2, LLPH, GNL3, NIFK, GTPBP4, DDX18, RSL24D1, MRTO4, NIP7, NOP16, NOC2L, RPL36 [PDB; PDB:8fkx, PDB:8fkw]
ZNF593, PES1, RPL35A, RPL7, RPL17, RPL13, RPL12, RPL9, RPL22, RPL4, RPL3, RPL13A, RPL35, RPL27A, RPL5, RPL21, RPL28, RPL29, RPL34, RPL14, EIF6, RPL26, RPL15, RPL27, RPL37A, RPL37, RPL7A, RPL23A, RPL23, RPL30, RPL39, RPL31, RPL32, RPL11, RPL8, RPL38, RPL36A, RPL19, RPL18A, RPL6, RPL18, RPL7L1, TMA16, LLPH, NIFK, GTPBP4, NOP53, RSL24D1, MRTO4, C19orf53, RPL36 [PDB; PDB:8flb]
ZNF593, NSA2, RPL35A, RPL7, RPL17, RPL13, RPL12, RPL9, RPL22, RPL4, RPL3, RPL13A, RPL35, RPL27A, RPL5, RPL21, RPL28, RPL29, RPL34, RPL14, EIF6, RPL26, RPL15, RPL27, RPL37A, RPL37, RPL7A, RPL23A, RPL23, RPL30, RPL39, RPL31, RPL10A, RPL32, RPL11, RPL8, RPL38, RPL36A, RPL19, RPL18A, RPL6, RPL18, GNL2, TMA16, LLPH, GTPBP4, SDAD1, RSL24D1, MRTO4, C19orf53, RPL36 [PDB; PDB:8idy]
ZNF593, PES1, RSL1D1, NSA2, RPL35A, RPL7, RPL17, RPL13, RPL12, RPL9, RPL22, RPL4, RPL3, RPL13A, RPL35, RPL27A, RPL5, RPL21, RPL28, RPL29, RPL34, RPL14, EIF6, RPL26, RPL15, RPL27, RPL37A, RPL37, RPL7A, RPL23A, RPL23, RPL30, RPL39, RPL31, RPL32, RPL11, RPL8, RPL38, RPL36A, RPL19, RPL18A, RPL6, RPL18, GNL2, RPL7L1, LLPH, NIFK, GTPBP4, NOP53, RSL24D1, MRTO4, RPL36 [PDB; PDB:8fl6]
PES1, RSL1D1, NSA2, RPL35A, RPL7, RPL17, RPL13, RPL12, RPL9, RPL4, RPL3, RPL13A, RPL35, NOP2, RPL27A, RPL21, RPL14, RRP1, EIF6, RPL26, RPL15, RPL37, RPL7A, RPL23A, RPL23, RPL31, RPL10A, RPL32, RPL18A, RPL6, RPL18, BOP1, RRS1, RPL7L1, WDR74, FTSJ3, DDX54, BRIX1, NOC3L, EBNA1BP2, LLPH, GNL3, MAK16, NIFK, GTPBP4, RPF1, DDX18, RSL24D1, MRTO4, NIP7, NOP16, NOC2L, RPL36 [PDB; PDB:8fkv]
ZNF593, PES1, RSL1D1, RPL35A, RPL7, RPL17, RPL13, RPL12, RPL9, RPL22, RPL4, RPL3, RPL13A, RPL35, RPL27A, RPL5, RPL21, RPL28, RPL29, RPL34, RPL14, EIF6, RPL26, RPL15, RPL27, RPL37A, RPL37, RPL7A, RPL23A, RPL23, RPL30, RPL39, RPL31, RPL32, RPL11, RPL8, RPL38, RPL36A, RPL19, RPL18A, RPL6, RPL18, RPL7L1, TMA16, LLPH, NIFK, GTPBP4, NOP53, RSL24D1, MRTO4, C19orf53, RPL36 [PDB; PDB:8fla]
ZNF593, PES1, RSL1D1, NSA2, RPL35A, RPL7, RPL17, RPL13, RPL12, RPL9, RPL22, RPL4, RPL3, RPL13A, RPL35, RPL27A, RPL5, RPL21, RPL28, RPL29, RPL34, RPL14, EIF6, RPL26, RPL15, RPL27, RPL37A, RPL37, RPL7A, RPL23A, RPL23, RPL30, RPL39, RPL31, RPL32, RPL11, RPL8, RPL38, RPL19, RPL18A, RPL6, RPL18, GNL2, RPL7L1, LLPH, GNL3, NIFK, GTPBP4, CCDC86, NLE1, NOP53, RSL24D1, MRTO4, RPL36 [PDB; PDB:8ipx]
ZNF593, PES1, RSL1D1, NSA2, RPL35A, RPL7, RPL17, RPL13, RPL12, RPL9, RPL22, RPL4, RPL3, RPL13A, RPL35, RPL27A, RPL5, RPL21, RPL28, RPL29, RPL34, RPL14, EIF6, RPL26, RPL15, RPL27, RPL37A, RPL37, RPL7A, RPL23A, RPL23, RPL30, RPL39, RPL31, RPL32, RPL11, RPL8, RPL38, RPL36A, RPL19, RPL18A, RPL6, RPL18, GNL2, RPL7L1, TMA16, LLPH, NIFK, GTPBP4, NOP53, RSL24D1, MRTO4, C19orf53, RPL36 [PDB; PDB:8ine]
ZNF593, PES1, RSL1D1, NSA2, RPL35A, RPL7, RPL17, RPL13, RPL12, RPL9, RPL22, RPL4, RPL3, RPL13A, RPL35, RPL27A, RPL5, RPL21, RPL28, RPL34, RPL14, EIF6, RPL26, RPL15, RPL27, RPL37A, RPL37, RPL7A, RPL23A, RPL23, RPL30, RPL39, RPL31, RPL32, RPL11, RPL8, RPL38, RPL19, RPL18A, RPL6, RPL18, GNL2, RRS1, RPL7L1, LLPH, GNL3, NIFK, GTPBP4, CCDC86, RPF2, NLE1, NOP53, RSL24D1, MRTO4, RPL36 [PDB; PDB:8ir3]
ZNF593, PES1, RSL1D1, NSA2, RPL35A, RPL7, RPL17, RPL13, RPL12, RPL9, RPL22, RPL4, RPL3, RPL13A, RPL35, RPL27A, RPL5, RPL21, RPL28, RPL29, RPL34, RPL14, EIF6, RPL26, RPL15, RPL27, RPL37A, RPL37, RPL7A, RPL23A, RPL23, RPL30, RPL39, RPL31, RPL32, RPL11, RPL8, RPL38, RPL19, RPL18A, RPL6, RPL18, GNL2, RPL7L1, LLPH, GNL3, NIFK, GTPBP4, CCDC86, SDAD1, NLE1, NOP53, RSL24D1, MRTO4, RPL36 [PDB; PDB:8ipy]
PES1, RSL1D1, NSA2, RPL35A, RPL7, RPL17, RPL13, RPL12, RPL9, RPL4, RPL3, RPL13A, RPL35, NOP2, RPL27A, RPL21, RPL28, RPL34, RPL14, EIF6, RPL26, RPL15, RPL27, RPL37, RPL7A, RPL23A, RPL23, RPL30, RPL31, RPL10A, RPL32, RPL19, RPL18A, RPL6, RPL18, BOP1, RRS1, RPL7L1, FTSJ3, DDX54, BRIX1, NOC3L, EBNA1BP2, LLPH, GNL3, NIFK, GTPBP4, WDR12, WDR55, DDX18, RSL24D1, MRTO4, NIP7, NOP16, NOC2L, RPL36 [PDB; PDB:8fky]
RSMC, ZNF593, PES1, RSL1D1, NSA2, RPL35A, RPL7, RPL17, RPL13, RPL12, RPL9, RPL22, RPL4, RPL3, RPL13A, RPL35, RPL27A, RPL5, RPL21, RPL28, RPL29, RPL34, RPL14, EIF6, RPL26, RPL15, RPL27, RPL37A, RPL37, RPL7A, RPL23A, RPL23, RPL30, RPL39, RPL31, RPL10A, RPL32, RPL11, RPL8, RPL38, RPL36A, RPL19, RPL18A, RPL6, RPL18, GNL2, RPL7L1, TMA16, LLPH, NIFK, GTPBP4, SDAD1, NOP53, RSL24D1, MRTO4, C19orf53, RPL36 [PDB; PDB:8inf]
ZNF593, PES1, NSA2, RPL35A, RPL7, RPL17, RPL13, RPL12, RPL9, RPL22, RPL4, RPL3, RPL13A, RPL35, RPL27A, RPL5, RPL21, RPL28, RPL34, RPL14, EIF6, RPL26, RPL15, RPL27, RPL37A, RPL37, RPL7A, RPL23A, RPL23, RPL30, RPL39, RPL31, RPL10A, RPL32, RPL11, RPL8, RPL38, RPL19, RPL18A, RPL6, RPL18, GNL2, RPL7L1, PELP1 x2, LLPH, WDR18 x2, GNL3, GTPBP4, CCDC86, SDAD1, NLE1, TEX10, NOP53, RSL24D1, MRTO4, RPL36, LAS1L [PDB; PDB:8fl4]
ZNF593, PES1, NSA2, RPL35A, RPL7, RPL17, RPL13, RPL12, RPL9, RPL22, RPL4, RPL3, RPL13A, RPL35, RPL27A, RPL5, RPL21, RPL28, RPL34, RPL14, EIF6, RPL26, RPL15, RPL27, RPL37A, RPL37, RPL7A, RPL23A, RPL23, RPL30, RPL39, RPL31, RPL10A, RPL32, RPL11, RPL8, RPL38, RPL19, RPL18A, RPL6, RPL18, GNL2, RPL7L1, PELP1 x2, LLPH, WDR18 x2, GNL3, NIFK, GTPBP4, CCDC86, SDAD1, NLE1, TEX10, NOP53, RSL24D1, MRTO4, RPL36, LAS1L [PDB; PDB:8fl3]
ZNF593, PES1, RSL1D1, NSA2, RPL35A, RPL7, RPL17, RPL13, RPL12, RPL9, RPL22, RPL4, RPL3, RPL13A, RPL35, RPL27A, RPL5, RPL21, RPL28, RPL34, RPL14, EIF6, RPL26, RPL15, RPL27, RPL37A, RPL37, RPL7A, RPL23A, RPL23, RPL30, RPL39, RPL31, RPL10A, RPL32, RPL11, RPL8, RPL38, RPL19, RPL18A, RPL6, RPL18, GNL2, RPL7L1, PELP1 x2, LLPH, WDR18 x2, GNL3, NIFK, GTPBP4, CCDC86, SDAD1, NLE1, TEX10, NOP53, RSL24D1, MRTO4, RPL36, LAS1L [PDB; PDB:8fl2]
Nop56p-associated pre-rRNA complex: NOP56, RSL1D1, SLC25A5, RPLP1, RPLP2, RPLP0, NPM1, RPS17, HNRNPA1, TOP1, EEF2, RPS2, H1-3, RPL35A, RPL7, RPL17, NUCLEOLIN, FBL, RPS12, U2AF2, RPL13, RPL10, RPL12, RPL9, RPL22, RPL4, SRP14, RPL3, RPL13A, RPL35, RPL27A, RPL5, RPL21, RPL28, RPS9, RPL29, TUFM, RPL14, HNRNPM, NAP1L1, SNU13, RPS3A, RPL26, RPL15, RPL27, RPL37A, RPS7, RPS8, RPS15A, RPS16, RPS14, RPS23, RPS18, RPS29, RPS13, RPS11, RPL7A, ACTA2, RPL23A, RPS6, RPL23, RPS15, RPS24, RPL30, RPL39, RPL31, RPL10A, RPL32, RPL11, RPL8, ACTG2, YBX1, EEF1A1, RPL24, RPL36A, RPL19, HNRNPU, U2AF1, RPL18A, RPL6, RPL18, DHX9, ILF2, ILF3, TCOF1, PWP1, NOLC1, SCYL2, TUBA1A, BRIX1, H1-10, SRPK1, EBNA1BP2, H2BC14, MYBBP1A, GNL3, TUBB1, DDX21, RBM28, LYAR, IGF2BP1, NOP58, LUC7L2, RPL36 [CORUM, Compleat; PMID 12777385]
HT_SC_Cluster0: FBLL1, ZNF593, PES1, NOP56, DDX3X, RFXANK, NVL, DDX3Y, NEMF, EIF5B, RSL1D1, NSA2, RPLP1, RPLP2, RPLP0, RPS17, MTHFD1, IMPDH2, MTHFD2, RPS2, DDX5, RPL35A, RPL7, RPL17, IMPDH1, FBL, RPS4Y1, RPS3, RPL13, RPL10, PBLD, RPL12, RPL9, CYLC1, RPL4, HSD17B3, RPS19, RPL3, RPL13A, RBM34, RPL35, NOP2, RPL27A, RPL5, RPL21, RPS9, RPS5, RPL29, RPL14, SNU13, RRP1, EIF6, RPS20, RPS3A, RPL26, RPL15, RPL27, RPL37A, RPL37, RPS7, RPS8, RPS15A, RPS16, RPS14, RPS23, RPS18, RPS13, RPS11, RPL7A, RPS4X, RPL23A, RPS6, RPS15, RPS24, RPS25, RPS26, FAU, RPL30, RPL31, RPL10A, RPL32, RPL11, RPL8, RPL38, RPL24, RPL36A, RPL19, FKBP3, SRSF2, RPL18A, RPL6, CEBPZ, GABPB1, RPL18, PWP1, GNL2, CYLC2, BOP1, RBM39, KCNJ11, RRP1B, PDCD11, RRS1, PUM3, HSDL1, HSD17B12, RRP12, FKBP15, ANKRD22, RPL7L1, WDR74, MTHFD1L, NPSR1, ANKRD23, DDX53, RBM23, ISCA2, PPP1R27, FTSJ3, SERBP1, DDX55, PUM2, RPS4Y2, DDX54, BRIX1, NOC3L, ANKRD7, DDX17, RPL3L, RPL36AL, TMA16, DDX27, RPL10L, EBNA1BP2, WDR18, GNL3, NIFK, GTPBP4, WDR12, DDX24, ANKRD2, NAT10, NOL6, RPF2, DDX31, MTHFD2L, RPF1, DDX4, MDN1, GNL3L, DDX18, SDAD1, NLE1, RBM28, TEX10, DDX43, DDX56, GMPR2, MRTO4, RPL26L1, PA2G4, NIP7, NOC2L, RPL36 [Compleat]